# PAS_chr4_0980 regulon

Organism: Komagataella phaffii GS115
Source: YEASTRACT+
Targets: 869 genes: 0 with DNA binding evidence, 869 with expression evidence, 0 with both
Sign: positive means that the factor raises the gene's expression

RNA-seq - wt vs TF overexpression (indirect evidence; PMID 31783868). Strain Pichia pastoris GS115. Condition: Methanol. Genes positively regulated (25):
PAS_c121_0004, PAS_c121_0005, PAS_c121_0014, PAS_c121_0017, PAS_FragB_0071, PAS_FragB_0002, PAS_FragB_0009, PAS_FragB_0020, PAS_FragB_0023, PAS_FragB_0025, PAS_FragB_0028, PAS_FragB_0044, PAS_FragB_0053, PAS_FragB_0062, PAS_FragB_0063, PAS_FragB_0065, PAS_FragB_0067, PAS_c131_0009, PAS_FragD_0009, PAS_c034_0012, PAS_c034_0025, PAS_c034_0026, PAS_c034_0028, PAS_c034_0032, PAS_c034_0041

RNA-seq - wt vs TF overexpression (indirect evidence; PMID 31783868). Strain Pichia pastoris GS115. Condition: Methanol. Genes negatively regulated (1):
PAS_FragB_0069

RNA-seq - wt vs TF overexpression (indirect evidence; PMID 31783868). Strain Pichia pastoris GS115. Condition: Methanol. Genes regulated, sign not stated (843):
PAS_chr1-3_0021, PAS_chr1-3_0023, PAS_chr1-3_0048, PAS_chr1-3_0049, PAS_chr1-3_0050, PAS_chr1-3_0051, PAS_chr1-3_0054, PAS_chr1-3_0055, PAS_chr1-3_0058, PAS_chr1-3_0065, PAS_chr1-3_0069, PAS_chr1-3_0072, PAS_chr1-3_0294, PAS_chr1-3_0078, PAS_chr1-3_0082, PAS_chr1-3_0295, PAS_chr1-3_0093, PAS_chr1-3_0094, PAS_chr1-3_0095, PAS_chr1-3_0099, PAS_chr1-3_0299, PAS_chr1-3_0106, PAS_chr1-3_0108, PAS_chr1-3_0117, PAS_chr1-3_0123,
PAS_chr1-3_0124, PAS_chr1-3_0141, PAS_chr1-3_0146, PAS_chr1-3_0153, PAS_chr1-3_0155, PAS_chr1-3_0165, PAS_chr1-3_0170, PAS_chr1-3_0177, PAS_chr1-3_0182, PAS_chr1-3_0191, PAS_chr1-3_0204, PAS_chr1-3_0205, PAS_chr1-3_0207, PAS_chr1-3_0208, PAS_chr1-3_0209, PAS_chr1-3_0210, PAS_chr1-3_0211, PAS_chr1-3_0213, PAS_chr1-3_0215, PAS_chr1-3_0219, PAS_chr1-3_0220, PAS_chr1-3_0228, PAS_chr1-3_0230, PAS_chr1-3_0306, PAS_chr1-3_0232,
PAS_chr1-3_0235, PAS_chr1-3_0247, PAS_chr1-3_0248, PAS_chr1-3_0257, PAS_chr1-3_0259, PAS_chr1-3_0266, PAS_chr1-3_0267, PAS_chr1-3_0269, PAS_chr1-3_0278, PAS_chr1-3_0281, PAS_chr1-3_0288, PAS_chr1-1_0007, PAS_chr1-1_0009, PAS_chr1-1_0011, PAS_chr1-1_0022, PAS_chr1-1_0025, PAS_chr1-1_0028, PAS_chr1-1_0029, PAS_chr1-1_0466, PAS_chr1-1_0467, PAS_chr1-1_0033, PAS_chr1-1_0036, PAS_chr1-1_0038, PAS_chr1-1_0040, PAS_chr1-1_0058,
PAS_chr1-1_0066, PAS_chr1-1_0076, PAS_chr1-1_0080, PAS_chr1-1_0081, PAS_chr1-1_0471, PAS_chr1-1_0088, PAS_chr1-1_0092, PAS_chr1-1_0097, PAS_chr1-1_0107, PAS_chr1-1_0112, PAS_chr1-1_0120, PAS_chr1-1_0475, PAS_chr1-1_0134, PAS_chr1-1_0135, PAS_chr1-1_0137, PAS_chr1-1_0152, PAS_chr1-1_0159, PAS_chr1-1_0166, PAS_chr1-1_0172, PAS_chr1-1_0182, PAS_chr1-1_0210, PAS_chr1-1_0211, PAS_chr1-1_0212, PAS_chr1-1_0236, PAS_chr1-1_0238,
PAS_chr1-1_0239, PAS_chr1-1_0486, PAS_chr1-1_0244, PAS_chr1-1_0260, PAS_chr1-1_0262, PAS_chr1-1_0263, PAS_chr1-1_0265, PAS_chr1-1_0274, PAS_chr1-1_0279, PAS_chr1-1_0289, PAS_chr1-1_0296, PAS_chr1-1_0313, PAS_chr1-1_0322, PAS_chr1-1_0331, PAS_chr1-1_0337, PAS_chr1-1_0352, PAS_chr1-1_0370, PAS_chr1-1_0378, PAS_chr1-1_0386, PAS_chr1-1_0387, PAS_chr1-1_0388, PAS_chr1-1_0411, PAS_chr1-1_0427, PAS_chr1-1_0430, PAS_chr1-1_0432,
PAS_chr1-1_0438, PAS_chr1-1_0440, PAS_chr1-1_0445, PAS_chr1-1_0446, PAS_chr1-1_0449, PAS_chr1-1_0456, PAS_chr1-4_0009, PAS_chr1-4_0653, PAS_chr1-4_0018, PAS_chr1-4_0026, PAS_chr1-4_0030, PAS_chr1-4_0040, PAS_chr1-4_0046, PAS_chr1-4_0052, PAS_chr1-4_0058, PAS_chr1-4_0067, PAS_chr1-4_0072, PAS_chr1-4_0075, PAS_chr1-4_0080, PAS_chr1-4_0087, PAS_chr1-4_0088, PAS_chr1-4_0098, PAS_chr1-4_0099, PAS_chr1-4_0106, PAS_chr1-4_0113,
PAS_chr1-4_0114, PAS_chr1-4_0115, PAS_chr1-4_0128, PAS_chr1-4_0145, PAS_chr1-4_0146, PAS_chr1-4_0147, PAS_chr1-4_0150, PAS_chr1-4_0156, PAS_chr1-4_0695, PAS_chr1-4_0658, PAS_chr1-4_0167, PAS_chr1-4_0168, PAS_chr1-4_0172, PAS_chr1-4_0173, PAS_chr1-4_0659, PAS_chr1-4_0660, PAS_chr1-4_0175, PAS_chr1-4_0176, PAS_chr1-4_0184, PAS_chr1-4_0188, PAS_chr1-4_0189, PAS_chr1-4_0190, PAS_chr1-4_0192, PAS_chr1-4_0693, PAS_chr1-4_0208,
PAS_chr1-4_0209, PAS_chr1-4_0210, PAS_chr1-4_0212, PAS_chr1-4_0220, PAS_chr1-4_0230, PAS_chr1-4_0247, PAS_chr1-4_0248, PAS_chr1-4_0698, PAS_chr1-4_0281, PAS_chr1-4_0285, PAS_chr1-4_0287, PAS_chr1-4_0288, PAS_chr1-4_0289, PAS_chr1-4_0300, PAS_chr1-4_0307, PAS_chr1-4_0311, PAS_chr1-4_0319, PAS_chr1-4_0324, PAS_chr1-4_0327, PAS_chr1-4_0338, PAS_chr1-4_0339, PAS_chr1-4_0369, PAS_chr1-4_0674, PAS_chr1-4_0375, PAS_chr1-4_0378,
PAS_chr1-4_0380, PAS_chr1-4_0391, PAS_chr1-4_0392, PAS_chr1-4_0395, PAS_chr1-4_0678, PAS_chr1-4_0411, PAS_chr1-4_0425, PAS_chr1-4_0442, PAS_chr1-4_0443, PAS_chr1-4_0448, PAS_chr1-4_0453, PAS_chr1-4_0454, PAS_chr1-4_0455, PAS_chr1-4_0458, PAS_chr1-4_0466, PAS_chr1-4_0481, PAS_chr1-4_0486, PAS_chr1-4_0492, PAS_chr1-4_0523, PAS_chr1-4_0524, PAS_chr1-4_0538, PAS_chr1-4_0689, PAS_chr1-4_0570, PAS_chr1-4_0690, PAS_chr1-4_0578,
PAS_chr1-4_0587, PAS_chr1-4_0596, PAS_chr1-4_0606, PAS_chr1-4_0609, PAS_chr1-4_0615, PAS_chr1-4_0626, PAS_chr1-4_0640, PAS_chr1-4_0642, PAS_chr2-1_0002, PAS_chr2-1_0016, PAS_chr2-1_0017, PAS_chr2-1_0028, PAS_chr2-1_0030, PAS_chr2-1_0039, PAS_chr2-1_0041, PAS_chr2-1_0043, PAS_chr2-1_0048, PAS_chr2-1_0049, PAS_chr2-1_0051, PAS_chr2-1_0064, PAS_chr2-1_0074, PAS_chr2-1_0096, PAS_chr2-1_0105, PAS_chr2-1_0123, PAS_chr2-1_0139,
PAS_chr2-1_0143, PAS_chr2-1_0166, PAS_chr2-1_0189, PAS_chr2-1_0195, PAS_chr2-1_0201, PAS_chr2-1_0203, PAS_chr2-1_0209, PAS_chr2-1_0229, PAS_chr2-1_0234, PAS_chr2-1_0235, PAS_chr2-1_0236, PAS_chr2-1_0237, PAS_chr2-1_0240, PAS_chr2-1_0241, PAS_chr2-1_0242, PAS_chr2-1_0820, PAS_chr2-1_0247, PAS_chr2-1_0260, PAS_chr2-1_0279, PAS_chr2-1_0280, PAS_chr2-1_0282, PAS_chr2-1_0284, PAS_chr2-1_0287, PAS_chr2-1_0823, PAS_chr2-1_0824,
PAS_chr2-1_0303, PAS_chr2-1_0321, PAS_chr2-1_0323, PAS_chr2-1_0828, PAS_chr2-1_0830, PAS_chr2-1_0334, PAS_chr2-1_0335, PAS_chr2-1_0340, PAS_chr2-1_0353, PAS_chr2-1_0355, PAS_chr2-1_0359, PAS_chr2-1_0360, PAS_chr2-1_0366, PAS_chr2-1_0367, PAS_chr2-1_0369, PAS_chr2-1_0370, PAS_chr2-1_0378, PAS_chr2-1_0383, PAS_chr2-1_0384, PAS_chr2-1_0385, PAS_chr2-1_0396, PAS_chr2-1_0403, PAS_chr2-1_0834, PAS_chr2-1_0418, PAS_chr2-1_0419,
PAS_chr2-1_0434, PAS_chr2-1_0840, PAS_chr2-1_0838, PAS_chr2-1_0442, PAS_chr2-1_0443, PAS_chr2-1_0446, PAS_chr2-1_0452, PAS_chr2-1_0453, PAS_chr2-1_0454, PAS_chr2-1_0456, PAS_chr2-1_0457, PAS_chr2-1_0460, PAS_chr2-1_0461, PAS_chr2-1_0848, PAS_chr2-1_0462, PAS_chr2-1_0467, PAS_chr2-1_0849, PAS_chr2-1_0469, PAS_chr2-1_0850, PAS_chr2-1_0489, PAS_chr2-1_0490, PAS_chr2-1_0492, PAS_chr2-1_0496, PAS_chr2-1_0506, PAS_chr2-1_0515,
PAS_chr2-1_0516, PAS_chr2-1_0854, PAS_chr2-1_0517, PAS_chr2-1_0518, PAS_chr2-1_0523, PAS_chr2-1_0858, PAS_chr2-1_0539, PAS_chr2-1_0541, PAS_chr2-1_0862, PAS_chr2-1_0566, PAS_chr2-1_0572, PAS_chr2-1_0573, PAS_chr2-1_0576, PAS_chr2-1_0581, PAS_chr2-1_0866, PAS_chr2-1_0606, PAS_chr2-1_0867, PAS_chr2-1_0611, PAS_chr2-1_0868, PAS_chr2-1_0613, PAS_chr2-1_0869, PAS_chr2-1_0614, PAS_chr2-1_0615, PAS_chr2-1_0616, PAS_chr2-1_0627,
PAS_chr2-1_0628, PAS_chr2-1_0634, PAS_chr2-1_0638, PAS_chr2-1_0641, PAS_chr2-1_0648, PAS_chr2-1_0659, PAS_chr2-1_0667, PAS_chr2-1_0680, PAS_chr2-1_0683, PAS_chr2-1_0687, PAS_chr2-1_0691, PAS_chr2-1_0694, PAS_chr2-1_0708, PAS_chr2-1_0744, PAS_chr2-1_0776, PAS_chr2-1_0780, PAS_chr2-1_0788, PAS_chr2-1_0803, PAS_chr2-2_0440, PAS_chr2-2_0410, PAS_chr2-2_0398, PAS_chr2-2_0391, PAS_chr2-2_0384, PAS_chr2-2_0382, PAS_chr2-2_0381,
PAS_chr2-2_0379, PAS_chr2-2_0373, PAS_chr2-2_0372, PAS_chr2-2_0360, PAS_chr2-2_0355, PAS_chr2-2_0354, PAS_chr2-2_0353, PAS_chr2-2_0348, PAS_chr2-2_0331, PAS_chr2-2_0314, PAS_chr2-2_0310, PAS_chr2-2_0307, PAS_chr2-2_0492, PAS_chr2-2_0490, PAS_chr2-2_0290, PAS_chr2-2_0288, PAS_chr2-2_0487, PAS_chr2-2_0486, PAS_chr2-2_0272, PAS_chr2-2_0263, PAS_chr2-2_0254, PAS_chr2-2_0245, PAS_chr2-2_0244, PAS_chr2-2_0480, PAS_chr2-2_0243,
PAS_chr2-2_0479, PAS_chr2-2_0242, PAS_chr2-2_0240, PAS_chr2-2_0239, PAS_chr2-2_0237, PAS_chr2-2_0235, PAS_chr2-2_0476, PAS_chr2-2_0475, PAS_chr2-2_0218, PAS_chr2-2_0216, PAS_chr2-2_0474, PAS_chr2-2_0195, PAS_chr2-2_0194, PAS_chr2-2_0193, PAS_chr2-2_0190, PAS_chr2-2_0188, PAS_chr2-2_0173, PAS_chr2-2_0171, PAS_chr2-2_0170, PAS_chr2-2_0166, PAS_chr2-2_0153, PAS_chr2-2_0150, PAS_chr2-2_0149, PAS_chr2-2_0141, PAS_chr2-2_0462,
PAS_chr2-2_0129, PAS_chr2-2_0125, PAS_chr2-2_0108, PAS_chr2-2_0106, PAS_chr2-2_0079, PAS_chr2-2_0457, PAS_chr2-2_0456, PAS_chr2-2_0066, PAS_chr2-2_0065, PAS_chr2-2_0454, PAS_chr2-2_0054, PAS_chr2-2_0043, PAS_chr2-2_0036, PAS_chr2-2_0031, PAS_chr2-2_0450, PAS_chr2-2_0449, PAS_chr2-2_0015, PAS_chr2-2_0014, PAS_chr3_0008, PAS_chr3_0013, PAS_chr3_0017, PAS_chr3_0022, PAS_chr3_0029, PAS_chr3_0035, PAS_chr3_0041,
PAS_chr3_0044, PAS_chr3_0062, PAS_chr3_0063, PAS_chr3_0066, PAS_chr3_0073, PAS_chr3_0078, PAS_chr3_0084, PAS_chr3_0092, PAS_chr3_0095, PAS_chr3_0127, PAS_chr3_0131, PAS_chr3_0134, PAS_chr3_0135, PAS_chr3_0136, PAS_chr3_0140, PAS_chr3_1155, PAS_chr3_0170, PAS_chr3_1159, PAS_chr3_1160, PAS_chr3_0193, PAS_chr3_0204, PAS_chr3_0209, PAS_chr3_1161, PAS_chr3_0212, PAS_chr3_0222,
PAS_chr3_1165, PAS_chr3_1168, PAS_chr3_0231, PAS_chr3_0238, PAS_chr3_0240, PAS_chr3_0249, PAS_chr3_0256, PAS_chr3_0264, PAS_chr3_0268, PAS_chr3_0269, PAS_chr3_0272, PAS_chr3_0274, PAS_chr3_0286, PAS_chr3_0292, PAS_chr3_0294, PAS_chr3_0301, PAS_chr3_0308, PAS_chr3_0318, PAS_chr3_0324, PAS_chr3_0328, PAS_chr3_0329, PAS_chr3_0331, PAS_chr3_0336, PAS_chr3_0337, PAS_chr3_0344,
PAS_chr3_0348, PAS_chr3_0349, PAS_chr3_0352, PAS_chr3_0353, PAS_chr3_0354, PAS_chr3_0360, PAS_chr3_0372, PAS_chr3_0376, PAS_chr3_0379, PAS_chr3_0383, PAS_chr3_0385, PAS_chr3_0387, PAS_chr3_0388, PAS_chr3_1187, PAS_chr3_0398, PAS_chr3_0399, PAS_chr3_1188, PAS_chr3_0412, PAS_chr3_0420, PAS_chr3_0433, PAS_chr3_0436, PAS_chr3_0449, PAS_chr3_0455, PAS_chr3_1192, PAS_chr3_0474,
PAS_chr3_0477, PAS_chr3_0482, PAS_chr3_0486, PAS_chr3_0496, PAS_chr3_0497, PAS_chr3_0498, PAS_chr3_0499, PAS_chr3_0503, PAS_chr3_0506, PAS_chr3_0508, PAS_chr3_0516, PAS_chr3_0520, PAS_chr3_0526, PAS_chr3_0533, PAS_chr3_0534, PAS_chr3_0553, PAS_chr3_0560, PAS_chr3_0567, PAS_chr3_0569, PAS_chr3_0573, PAS_chr3_0574, PAS_chr3_0585, PAS_chr3_0586, PAS_chr3_0593, PAS_chr3_0594,
PAS_chr3_0610, PAS_chr3_0614, PAS_chr3_0618, PAS_chr3_0619, PAS_chr3_0620, PAS_chr3_0624, PAS_chr3_0629, PAS_chr3_0630, PAS_chr3_0631, PAS_chr3_0632, PAS_chr3_1205, PAS_chr3_0633, PAS_chr3_0641, PAS_chr3_0651, PAS_chr3_0652, PAS_chr3_0656, PAS_chr3_0665, PAS_chr3_0676, PAS_chr3_0689, PAS_chr3_0692, PAS_chr3_0693, PAS_chr3_0694, PAS_chr3_0696, PAS_chr3_0697, PAS_chr3_0698,
PAS_chr3_0699, PAS_chr3_0701, PAS_chr3_1210, PAS_chr3_1211, PAS_chr3_0703, PAS_chr3_0712, PAS_chr3_0715, PAS_chr3_0721, PAS_chr3_0727, PAS_chr3_0728, PAS_chr3_0729, PAS_chr3_0730, PAS_chr3_0731, PAS_chr3_0734, PAS_chr3_0737, PAS_chr3_0738, PAS_chr3_0739, PAS_chr3_0742, PAS_chr3_0749, PAS_chr3_0751, PAS_chr3_1216, PAS_chr3_0756, PAS_chr3_0757, PAS_chr3_0765, PAS_chr3_0768,
PAS_chr3_0771, PAS_chr3_0785, PAS_chr3_0797, PAS_chr3_0808, PAS_chr3_1224, PAS_chr3_0831, PAS_chr3_1225, PAS_chr3_0842, PAS_chr3_0846, PAS_chr3_0849, PAS_chr3_0851, PAS_chr3_0854, PAS_chr3_0855, PAS_chr3_1228, PAS_chr3_0857, PAS_chr3_1229, PAS_chr3_0868, PAS_chr3_0869, PAS_chr3_0873, PAS_chr3_0874, PAS_chr3_0875, PAS_chr3_0888, PAS_chr3_0893, PAS_chr3_1235, PAS_chr3_0894,
PAS_chr3_0899, PAS_chr3_0908, PAS_chr3_0923, PAS_chr3_1240, PAS_chr3_0940, PAS_chr3_0946, PAS_chr3_0948, PAS_chr3_0959, PAS_chr3_0969, PAS_chr3_0973, PAS_chr3_0982, PAS_chr3_0984, PAS_chr3_0986, PAS_chr3_0999, PAS_chr3_1001, PAS_chr3_1004, PAS_chr3_1008, PAS_chr3_1009, PAS_chr3_1013, PAS_chr3_1247, PAS_chr3_1044, PAS_chr3_1054, PAS_chr3_1070, PAS_chr3_1073, PAS_chr3_1075,
PAS_chr3_1250, PAS_chr3_1084, PAS_chr3_1106, PAS_chr3_1256, PAS_chr3_1107, PAS_chr3_1119, PAS_chr3_1122, PAS_chr3_1137, PAS_chr4_0003, PAS_chr4_0005, PAS_chr4_0012, PAS_chr4_0013, PAS_chr4_0030, PAS_chr4_0037, PAS_chr4_0913, PAS_chr4_0914, PAS_chr4_0045, PAS_chr4_0051, PAS_chr4_0052, PAS_chr4_0059, PAS_chr4_0063, PAS_chr4_0064, PAS_chr4_0065, PAS_chr4_0067, PAS_chr4_0072,
PAS_chr4_0079, PAS_chr4_0080, PAS_chr4_0081, PAS_chr4_0082, PAS_chr4_0089, PAS_chr4_0091, PAS_chr4_0105, PAS_chr4_0115, PAS_chr4_0128, PAS_chr4_0133, PAS_chr4_0146, PAS_chr4_0147, PAS_chr4_0148, PAS_chr4_0151, PAS_chr4_0159, PAS_chr4_0166, PAS_chr4_0175, PAS_chr4_0177, PAS_chr4_0178, PAS_chr4_0181, PAS_chr4_0185, PAS_chr4_0186, PAS_chr4_0192, PAS_chr4_0195, PAS_chr4_0198,
PAS_chr4_0207, PAS_chr4_0210, PAS_chr4_0930, PAS_chr4_0229, PAS_chr4_0239, PAS_chr4_0240, PAS_chr4_0245, PAS_chr4_0250, PAS_chr4_0934, PAS_chr4_0261, PAS_chr4_0268, PAS_chr4_0272, PAS_chr4_0276, PAS_chr4_0278, PAS_chr4_0283, PAS_chr4_0284, PAS_chr4_0940, PAS_chr4_0942, PAS_chr4_0302, PAS_chr4_0315, PAS_chr4_0341, PAS_chr4_0342, PAS_chr4_0343, PAS_chr4_0344, PAS_chr4_0352,
PAS_chr4_0357, PAS_chr4_0369, PAS_chr4_0372, PAS_chr4_0375, PAS_chr4_0384, PAS_chr4_0392, PAS_chr4_0393, PAS_chr4_0394, PAS_chr4_0396, PAS_chr4_0402, PAS_chr4_0403, PAS_chr4_0407, PAS_chr4_0416, PAS_chr4_0423, PAS_chr4_0429, PAS_chr4_0439, PAS_chr4_0445, PAS_chr4_0464, PAS_chr4_0470, PAS_chr4_0966, PAS_chr4_0967, PAS_chr4_0968, PAS_chr4_0477, PAS_chr4_0486, PAS_chr4_0487,
PAS_chr4_0492, PAS_chr4_0498, PAS_chr4_0502, PAS_chr4_0512, PAS_chr4_0514, PAS_chr4_0518, PAS_chr4_0527, PAS_chr4_0528, PAS_chr4_0972, PAS_chr4_0974, PAS_chr4_0533, PAS_chr4_0535, PAS_chr4_0537, PAS_chr4_0538, PAS_chr4_0552, PAS_chr4_0553, PAS_chr4_0572, PAS_chr4_0979, PAS_chr4_0588, PAS_chr4_0596, PAS_chr4_0599, PAS_chr4_0602, PAS_chr4_0604, PAS_chr4_0605, PAS_chr4_0619,
PAS_chr4_0620, PAS_chr4_0621, PAS_chr4_0626, PAS_chr4_0629, PAS_chr4_0635, PAS_chr4_0660, PAS_chr4_0661, PAS_chr4_0663, PAS_chr4_0666, PAS_chr4_0667, PAS_chr4_0677, PAS_chr4_0684, PAS_chr4_0687, PAS_chr4_0689, PAS_chr4_0694, PAS_chr4_0695, PAS_chr4_0697, PAS_chr4_0698, PAS_chr4_0699, PAS_chr4_0701, PAS_chr4_0709, PAS_chr4_0714, PAS_chr4_0716, PAS_chr4_0717, PAS_chr4_0727,
PAS_chr4_0733, PAS_chr4_0735, PAS_chr4_0738, PAS_chr4_0745, PAS_chr4_0746, PAS_chr4_0747, PAS_chr4_0750, PAS_chr4_0751, PAS_chr4_0752, PAS_chr4_0753, PAS_chr4_0754, PAS_chr4_0988, PAS_chr4_0757, PAS_chr4_0989, PAS_chr4_0770, PAS_chr4_0771, PAS_chr4_0772, PAS_chr4_0773, PAS_chr4_0774, PAS_chr4_0778, PAS_chr4_0779, PAS_chr4_0993, PAS_chr4_0994, PAS_chr4_0796, PAS_chr4_0803,
PAS_chr4_0808, PAS_chr4_0997, PAS_chr4_0820, PAS_chr4_0826, PAS_chr4_0828, PAS_chr4_0833, PAS_chr4_0835, PAS_chr4_0836, PAS_chr4_0847, PAS_chr4_0851, PAS_chr4_0861, PAS_chr4_0862, PAS_chr4_0866, PAS_chr4_0868, PAS_chr4_0885, PAS_chr4_0889, PAS_chr4_0894, PAS_chr4_0904

Systematic name: PAS_chr4_0980
Product: uncharacterized protein
